AMP biosynthesis via salvage pathway in Prochlorococcus marinus (strain MIT 9312)

Class: Purine metabolism

Sub-pathway: AMP from adenine
Step 1 of 1: Adenine phosphoribosyltransferase, gene apt (PMT9312_1133), UniProt Q31AA3, EC 2.4.2.7
  AMP + diphosphate = 5-phospho-alpha-D-ribose 1-diphosphate + adenine [RHEA:16609]
  Location: Cytoplasm
  Function: Catalyzes a salvage reaction resulting in the formation of AMP, that is energically less costly than de novo synthesis.
  Evidence for the pathway: by sequence model
